Acetylcholinesterase (gene ACHE, UniProt P23795, BMDBP00529)

Organism: Bos taurus
Type: enzyme
EC: 3.1.1.7
General function: Lipid transport and metabolism
Specific function: Terminates signal transduction at the neuromuscular junction by rapid hydrolysis of the acetylcholine released into the synaptic cleft.

Reactions
Acetylcholine => Choline

Associated metabolites
Acetic acid; Choline; Acetylcholine